Isotopic Exchange reaction pathway for the synthesis of 5-[18F]FDOPA, 5 (Firnau & CSG, )
Advances in the automated synthesis of 6-[18F]Fluoro-L-DOPA. Ângela C. B. Neves, et al. EJNMMI Radiopharm Chem. 2021 Dec;6:11. PMC7947162, F2
